linopirdine
Rattus norvegicus, Comparative Toxicogenomics Database, MeSH C061017

Effects on cell and tissue processes:
- linopirdine results in decreased spike train, in Brain, Neurons (PMID 29432603)
